Relations of Homo sapiens HRH4 in Comparative Toxicogenomics Database, through Pathway Commons
This database curates links between chemicals and genes. Its gene-to-gene pairs are inferred by rule, often only because both genes are linked to the same chemical, so the cited papers may not show a direct effect.

HRH4 changes the state of ALG2 [PMID 11181941, 17507084, 18997320]; ALOX5 [PMID 7577949, 11181941, 17507084]; ALPP [PMID 11181941, 16815919, 17507084]; ANXA5 [PMID 11181941, 11578147, 16076491, 17507084]; AOC1 [PMID 11181941, 12072962, 17507084]; BID [PMID 11181941, 17507084, 19284563]; CALM1 [PMID 11181941, 15381065, 15628869, 17507084]; CAPN1 [PMID 11181941, 17507084, 31398423]; CASR [PMID 11181941, 17507084]; CDK5R1 [PMID 11181941, 17507084, 18242949]; CP [PMID 11181941, 17242517, 17507084]; F8 [PMID 11181941, 11513607, 17507084]; GABBR1 [PMID 11181941, 15627515, 17507084]; GABBR2 [PMID 11181941, 15627515, 17507084]; GAST [PMID 9277405, 11181941, 17507084]; IL1B [PMID 11181941, 17507084, 21320518]; IL2 [PMID 11181941, 17507084, 21320518]; ITGB1BP2 [PMID 11181941, 17507084, 23184943]; ITIH1 [PMID 11181941, 16768462, 17507084]; ITIH2 [PMID 11181941, 16768462, 17507084]; MAPK1 [PMID 11181941]; MAPK3 [PMID 11181941]; MARCO [PMID 11181941, 17507084, 18836211]; MGP [PMID 11181941, 17507084, 18369157]; MMP2 [PMID 11181941, 17507084, 22314268].
HRH4 changes the state of MMP9 [PMID 11181941, 17507084, 22314268]; OCLN [PMID 11054866, 11181941, 17507084]; PCDH19 [PMID 11181941, 17507084, 18469813]; PRL [PMID 6197504, 11181941, 17507084]; PRLR [PMID 6197504, 11181941, 17507084]; PTK2 [PMID 10640419, 11054866, 11181941, 17507084, 29803841]; RYR1 [PMID 11181941, 15381065, 15628869, 17507084]; S100A13 [PMID 11181941, 16766622, 17507084]; S100A2 [PMID 11181941, 17239974, 17507084]; S100A8 [PMID 11181941, 17050004, 17507084]; S100A9 [PMID 11181941, 17050004, 17507084]; SOD1 [PMID 11181941, 17507084]; SUGT1 [PMID 11181941, 17507084, 23184943]; TJP1 [PMID 11054866, 11181941, 17507084]; TNFAIP6 [PMID 11181941, 16768462, 17507084]; TNNC1 [PMID 11181941, 17507084, 18212018]; UMOD [PMID 11181941, 17507084, 35263610]; WNT5A [PMID 11181941, 17507084, 24658506].
HRH4 controls expression of CCND1 [PMID 22363581]; CDK2 [PMID 22363581]; CDKN1A [PMID 22363581]; CDKN1B [PMID 22363581]; IL12B; IL16 [PMID 12235264].
HRH4 controls production of Ca ++ [PMID 11181941, 17507084].
HRH4 has its state changed by ABL1 [PMID 11181941, 16849647]; BCR [PMID 11181941, 16849647]; HRH2 [PMID 11181941].
HRH4 is affected by 4-methylhistamine; 5-aza-2'-deoxycytidine [PMID 21095227]; N-alpha-Methylhistamine; S-(1,2-dichlorovinyl)-L-cysteine [PMID 35811015]; all-trans-retinoic acid [PMID 27368152]; alpha-methylhistamine; cadaverine; clobenpropit; guanosine 5'-[gamma-thio]triphosphate; histamine [PMID 11181941, 15843518, 22363581]; imetit; methotrexate [PMID 24449571]; ozone [PMID 35430440]; zinc sulfate [PMID 12756304].